MNXR200847: reaction in the MetaNetX namespace

Reaction: AH2 (MNXM1105763) + chermesin D (MNXM1119499) = asnovolin H (MNXM1119500) + A (MNXM35)
Not balanced or not checked.
Compounds:
- AH2 (MNXM1105763; chebi:17499), H4*, charge 0, SMILES [H][*]([H])([H])[H]
- chermesin D (MNXM1119499; chebi:156464), C25H33O5, charge -1, SMILES CC1=C2O[C@@]3(C[C@]2(C)C(C)=C(C(=O)[O-])C1=O)[C@@H](C)CC[C@H]1C(C)(C)C(=O)CC[C@@]13C
- asnovolin H (MNXM1119500; chebi:156465), C25H35O5, charge -1, SMILES CC1=C2O[C@@]3(C[C@]2(C)C(C)=C(C(=O)[O-])C1=O)[C@@H](C)CC[C@H]1C(C)(C)[C@@H](O)CC[C@@]13C
- A (MNXM35; chebi:13193), H4*, charge 0, SMILES [H][*]([H])([H])[H]

The same reaction in each source database:
- Rhea 67044: asnovolin H + A = chermesin D + AH2
